N-acetyl-D-glutamate racemase
EC 5.1.1.25
Class: Isomerases > Racemases and epimerases > Acting on amino acids and derivatives
Systematic name: N-acetyl-glutamate racemase
Also called: dgcA (gene name)

[Reaction]
  N-acetyl-D-glutamate = N-acetyl-L-glutamate

[Reactions in KEGG]
  N-Acetyl-D-glutamate <=> N-Acetyl-L-glutamate (R13097)

[Substrates]
  N-acetyl-D-glutamate

[Products]
  N-acetyl-L-glutamate

[Pathways]
  D-Amino acid metabolism (map00470)

[Comment]
  The enzyme, present in bacteria and archaea, participates in a pathway for the degradation of D-glutamate.

[Orthologs]
  L-Ala-D/L-Glu epimerase / N-acetyl-D-glutamate racemase (ycjG, ykfB, K19802): E. coli ycjG

[History]
  EC 5.1.1.25 created 2023

[References]
  Yu Y et al. Novel D-glutamate catabolic pathway in marine Proteobacteria and halophilic archaea. ISME J 17:537-548 (2023) PMID:36690779
